Pathway figure: Lineage-Selective Disturbance of Early Human Hematopoietic Progenitor Cell Differentiation by the Commonly Used Plasticizer Di-2-ethylhexyl Phthalate via Reactive Oxygen Species: Fatty Acid Oxidation Makes the Difference
Paper: Lineage-Selective Disturbance of Early Human Hematopoietic Progenitor Cell Differentiation by the Commonly Used Plasticizer Di-2-ethylhexyl Phthalate via Reactive Oxygen Species: Fatty Acid Oxidation Makes the Difference. Lars Kaiser, et al. Cells. 2021 Oct;10(10):2703. PMC8534767, F5

Caption: Active fatty acid oxidation increases the capacity for reactive oxygen species (ROS) quenching regardless of the nature of the stimulus. Model depicting the critical role of active fatty acid oxidation (FAO) in generating adenosine triphosphate (ATP) to support glucose (Glc) phosphorylation (to glucose-6-phosphate (G6P)), resulting in pentose phosphate pathway (PPP) activity. Administration of di-2-ethylhexyl phthalate (DEHP) results in the accumulation of ROS due to reduction of superoxide dismutase (SOD) activity mediated by its metabolite, mono-2-ethylhexyl phthalate (MEHP). The observed reduction in SOD activity may be the result of MEHP-dependent dysregulation of aryl hydrocarbon receptor (AhR) signaling. ROS can also be formed in response to unrelated mechanisms (e.g., in response to tert-butyl hydroperoxide (TBHP)). Increased concentrations of ROS redirect the glycolytic flux through PPP, leading to reduced levels of ATP (also via reduced tricarboxylic acid cycle (TCA) activity) in cells that are incapable of active FAO (left). Reduced levels of ATP result in reduced rates of glucose phosphorylation and NADPH generation, which are factors that ultimately lead to cell death. In cells capable of active FAO, ATP is generated by a mechanism that does not rely on glycolysis. These cells produce higher levels of NADPH and are thus able to quench toxic ROS (right).
